Organism: Homo sapiens
Source: CORUM
Purification: coimmunoprecipitation; molecular sieving
Reference: PMID 7527811

Subunits (1):
- IL12A (interleukin 12A): Interleukin-12 subunit alpha; 2 copies

Complex: IL12A homodimer
Functions: T cell differentiation
Drugs: Ustekinumab is a monoclonal antibody that binds to the p40 subunit (IL12B) common to IL-12 and IL-23 and prevents IL-12 and IL-23 from binding to the IL-12Rbeta1 (IL12RB1) receptor chain of IL-12 (IL-12Rbeta1/beta2) and IL-23 (IL-12Rbeta1/23R) receptor complexes on the surface of NK and T cells (PMID: 20691190; 22123062; 21747388) to block IL-12 and IL-23 signalling. The binding to IL12A is only indirect.
